# RUNX3
Type: protein
Organism: Homo sapiens
Identifier: Q13761
Protein name: Runt-related transcription factor 3

Curated causal relations that act on it:
1. PIM1 (Serine/threonine-protein kinase pim-1) up-regulates the quantity of RUNX3 by phosphorylation.
  Evidence (PMID 24266874; Homo sapiens): Inhibition of Pim1 kinase prevents peanut allergy by enhancing Runx3 expression and suppressing T (H) 2 and T (H) 17 T-cell differentiation. Pim1 kinase phosphorylates and stabilizes Runx3 and alters its subcellular localization.
2. CDK4 (Cyclin-dependent kinase 4) down-regulates RUNX3 by phosphorylation at Ser356 (SSSGGDRsPTRMLAS); acting in CyclinD/CDK4.
  Evidence (PMID 19351720; Homo sapiens): Our findings demonstrate that the cell cycle proteins cyclin d1 and cdk4 induce runx2 and runx3 phosphorylation, ubiquitylation and proteasomal degradation.
3. CyclinD/CDK4 (complex: CDK4, CCND1) down-regulates RUNX3 by phosphorylation at Ser356 (SSSGGDRsPTRMLAS).
  Evidence (PMID 19351720; Homo sapiens): Our findings demonstrate that the cell cycle proteins cyclin d1 and cdk4 induce runx2 and runx3 phosphorylation, ubiquitylation and proteasomal degradation.
4. SRC (Proto-oncogene tyrosine-protein kinase Src) down-regulates the activity of RUNX3 by phosphorylation.
  Evidence (PMID 20100835; Homo sapiens): In this study, we provide evidence that Src phosphorylates RUNX3 at multiple tyrosine residues. Our finding that Src inactivates RUNX3 by cytoplasmic sequestration in gastric cancer and breast cancer suggests that the inactivation of RUNX3 may be a key function of oncogenic kinases.
5. MDM2 (E3 ubiquitin-protein ligase Mdm2) destabilizes RUNX3 by ubiquitination at Lys94 (KTLPVAFkVVALGDV).
  Evidence (PMID 19808967; Homo sapiens): RUNX3 protein is ubiquitinated by MDM2 at Lys-94 and Lys-148. RUNX3 protein is ubiquitinated by MDM2 at Lys 94 and Lys 148. MDM2 suppresses the transcriptional activity of RUNX3.